Organism: Homo sapiens

Regulation collected from pathway and interaction resources:
FOXP3 (Forkhead box protein P3) regulates transcription of [this gene product] [HTRIdb; PMID 20554955]
Binding partners, no direction known: ESYT2 [HINT, IntAct; PMID 22119785, 23791178, 27065097, 35271311]; ESYT3 [HINT, IntAct; PMID 23791178, 27065097]; YWHAZ [HINT, SPIKE; PMID 15161933, 35271311]

Intercellular roles and location: intracellular, plasma membrane, transmembrane, transmembrane predicted
NetPath pathways: Epidermal growth factor receptor (EGFR)

Target: ESYT1
Identifier: Q9BSJ8
Protein name: Extended synaptotagmin-1